Ligand: compound 23e [PMID: 17929793]
Type: synthetic organic

Targets:
1. mGlu1 receptor [Grm1] (allosteric modulator, negative; pKi 8.8; rat; PMID 17929793)
2. mGlu1 receptor [GRM1] (allosteric modulator, negative; pIC50 8.5; human; PMID 17929793)